A microbial biotransformation rule
Aerobic Likelihood: Neutral
EAWAG-BBD Reaction(s):
- alpha-Pinene (CC1=CCC2CC1C2(C)C) + NADH + H+ + O2 => alpha-Pinene oxide (CC12OC1CC1CC2C1(C)C) + NAD+ + H2O; catalysed by alpha-pinene monooxygenase[NADH] (EC 1.14.13.155); reference: Colocousi, A., Leak, D. J., & Saqib, K. M. (1996). Mutants of Pseudomonas fluorescens NCIMB 11671 defective in the catabolism of alpha-pinene. Appl Microbiol Biotechnol, 45, 822-830.
Similarities:
bt0049: 1,2-Alkene --> 1,2-Epoxide
Enzymes whose known reactions match this rule in silico (enviLink):  (EC 1.14.13.-); limonene 1,2-monooxygenase (EC 1.14.13.107); alpha-pinene monooxygenase[NADH] (EC 1.14.13.155).

Rule bt0399: 1-Methylcyclohexene derivative -> 1,2-Epoxy-1-Methylcyclohexane derivative.